Protein: SPI1 (Spi-1 proto-oncogene)
Species: Homo sapiens
Database: PhosphoSitePlus regulatory sites
Protein type: DNA-binding; Oncoprotein; Transcription factor
UniProt: P17947

Modified sites with a known effect (2):
- S41 phosphorylation: EYYPYLSsDGESHSD | function: protein degradation; molecular association, regulation; ubiquitination | process: cell differentiation, inhibited | protein binding: FBXW7 (induced) | PMID 33188146
- S140 phosphorylation: EEEGERQsPPLEVSD | function: protein degradation; molecular association, regulation; ubiquitination | process: cell differentiation, inhibited | protein binding: FBXW7 (induced) | PMID 33188146
